Pathway: biotin biosynthesis
Organism: Treponema denticola (strain ATCC 35405 / DSM 14222 / CIP 103919 / JCM 8153 / KCTC 15104)

Class: Cofactor biosynthesis

Member: 8-amino-7-oxononanoate synthase, gene TDE_2194, UniProt Q73KM3, EC 2.3.1.47
  6-carboxyhexanoyl-[ACP] + L-alanine + H(+) = (8S)-8-amino-7-oxononanoate + holo-[ACP] + CO2 [RHEA:42288]
  Cofactors: pyridoxal 5'-phosphate
  Function: Catalyzes the decarboxylative condensation of pimeloyl-[acyl-carrier protein] and L-alanine to produce 8-amino-7-oxononanoate (AON), [acyl-carrier protein], and carbon dioxide.
